Caption: Cartoon diagram of the hypothesized effects of mechanical loading, with or without LVAD support, on cardiac 7-TMR/GPCR signal transduction. Mechanical load is depicted as acting like a ligand in facilitating cell-surface receptor (GPCR) activation. This activates both G protein-mediated signaling as well as β-arrestin-mediated signaling, the latter of which also suppresses G protein coupling to the receptor (desensitization). As discussed in the text, chronic G protein and second messenger activation is cytotoxic, whereas several lines of evidence demonstrate that β-arrestin-mediated signaling is cytoprotective. As a result, it is suggested that load reduction may not selectively reduce G protein activation, and may also reduce β-arrestin activation. The effects of extent of loading/unloading and timing of LVAD support on differential pathway activity are unclear.
Paper: Effects of small platform catheter-based left ventricular assist device support on regional myocardial signal transduction. Keshava Rajagopal, et al. J Thorac Cardiovasc Surg. ;150(5):1332-1341. PMC4637226, Figure 5
Pathway figure: Cartoon diagram of the hypothesized effects of mechanical loading, with or without LVAD support, on cardiac 7-TMR/GPCR signal transduction
